Operon: yjbI to yjbH operon
Species: Bacillus subtilis 168
Database: SubtiWiki

Genes in order:
1. yjbI (BSU_11560): protein hydroperoxide peroxidase
2. yjbH

Activated by: spx
